Pathway figure: Regulation of Tumor Angiogenesis and Choroidal Neovascularization by Endogenous Angioinhibitors
Paper: Regulation of Tumor Angiogenesis and Choroidal Neovascularization by Endogenous Angioinhibitors. Venugopal Gunda, et al. J Cancer Sci Ther. ;5(12):417-426. PMC4172307, F1
Candidate Homo sapiens genes, from OCR of the figure and alias matching: HEXA, FAS, MTOR, EIF4E, RELA

Caption: Tumstatin, endostatin, arresten and canstatin interact with αVβ3/ α3β1, α5β1, α1β1 and αVβ3/ αVβ5 integrins respectively, to inhibit the phosphorylation of focal adhesion kinase (FAK). Tumstatin: It binds to αVβ3 and α3β1 integrins and inhibits phosphorylation of FAK, PI3-K, Akt, mTOR, eIF4E and 4E-BP1 to decrease endothelial cell protein synthesis and proliferation. In addition tumstatin also inhibits NF B mediated signaling in hypoxic conditions leading to the inhibition of COX-2, VEGF and bFGF expressions, resulting in inhibition of hypoxic tumor angiogenesis and LASER induced CNV. Endostatin: It binds to α5β1 integrin and inhibits phosphorylation of FAK, causes inhibition of Ras, Raf, extra cellular signal related kinase-1 (ERK1) and p38 MAPK pathways that leads to inhibition of endothelial cell migration and tube formation and promotes apoptosis in LASER induced CNV. Arresten: It binds to α1β1 integrin and inhibits phosphorylation of FAK, causes inhibition of Ras, Raf, ERK1 and p38 MAPK pathways that leads to inhibition of HIF-1a addition arresten initiates two apoptotic pathways, involving activation of caspase-9 and -8, leading to activation of caspase-3 and PARP cleavage. (a) Arresten activates caspase-3 directly through inhibition of FAK/p38-MAPK/ Bcl-2/Bcl-xL and activation of caspase-9; (b) Integrin a1b1 cross talk with Fas-L through mitochondrial pathway and leads to activation of caspase-8 and-3 in proliferating endothelial cells. Canstatin: It binds to αVβ3/ αVβ5 integrins and inhibits two apoptotic pathways, involving activation of caspase-8 and casoase-9, leading to activation of caspase-3. Canstatin activates procaspase-9 not only through inhibition of the FAK/PI3K/AKT pathways but also by integrins cross talking mitochondrial pathway through Fas-L dependent caspase-8 activation leads to endothelial cell apoptosis in LASER induced CNV models. CM represents cell membrane. Hexastatin: Its receptor and mediated signaling is not yet known.
